Reciprocal signaling mechanisms driving neurogenesis and nerve–tumor crosstalk in lung cancer
Molecular mechanisms and therapeutic targets in lung cancer–nerve crosstalk. Ziyang Xu, et al. Chin Med J Pulm Crit Care Med. 2026 Jun;4(2). PMC13323558, F2

Reciprocal signaling mechanisms driving neurogenesis and nerve–tumor crosstalk in lung cancer. (A) Neurotrophic induction of tumor progression: Lung cancer cells secrete neurotrophins (e.g., NGF, BDNF) that bind to cognate receptors (such as TrkA and TrkB) on peripheral nerve terminals. This signaling not only triggers axonogenesis and nerve infiltration, but also activates paracrine loops that promote tumor cell proliferation and angiogenesis. (B) Dysregulation of axon guidance cues in NSCLC: Downregulation of the chemorepellent SEMA3A dismantles the endogenous inhibitory barrier, thereby permitting the unrestricted ingress of sympathetic and parasympathetic fibers into the tumor bed. Concurrently, overexpression of Netrin-1 orchestrates a dual-role mechanism: it guides nerve terminal extension via DCC and UNC5 receptors while simultaneously enhancing the invasive and migratory capacity of NSCLC cells. These effects are mediated through the activation of PI3K/AKT and ERK-driven epithelial–EMT pathways. (C) Synaptic hijacking in SCLC: SCLC cells exhibit neuroendocrine plasticity, enabling the formation of functional, synapse-like structures with infiltrating neurons. By hijacking synaptic neurotransmission mediated by NMDA and GABA(A) receptors, SCLC cells convert neural electrical and chemical signals into metabolic and proliferative advantages, fueling aggressive tumor progression. AKT, Protein kinase B; BDNF, Brain-derived neurotrophic factor; DCC, Deleted in colorectal carcinoma; EMT, Epithelial-mesenchymal transition; ERK, Extracellular signal-regulated kinase; GABA, Gamma-aminobutyric acid; GABAAR, Gamma-aminobutyric acid type A receptor; NGF, Nerve growth factor; NMDA, N-methyl-D-aspartate; NMDAR, N-methyl-D-aspartate receptor; NSCLC, Non-small cell lung cancer; p75NTR, p75 neurotrophin receptor; PI3K, Phosphoinositide 3-kinase; SCLC, Small cell lung cancer; SEMA3A, Semaphorin 3A; TrkA, Tropomyosin receptor kinase A; TrkB, Tropomyosin receptor kinase B; UNC5, Uncoordinated-5

Automatic matches of the figure's words to Homo sapiens gene names (unchecked): SEMA3A, NGF, BDNF, DCC
